# PLCL1 (phospholipase C like 1 (inactive))

Organism: Homo sapiens
Source: PhosphoSitePlus regulatory sites

Modified sites with a known effect (1):
- T246 phosphorylation: PRFMWLKtVFEAADV | function: molecular association, regulation | protein binding: PPP1CA (induced) | PMID 16854455

Protein type: Phospholipase
UniProt: Q15111
